A KEGG ortholog group

Name of this ortholog: chromatin modification-related protein EAF5
KEGG ortholog K11398
Symbol: EAF5

## Genes in model organisms
- Saccharomyces cerevisiae (budding yeast): EAF5
